EC 3.1.2.2: palmitoyl-CoA hydrolase (BRENDA) (part 2 of 5)

Gross, R.W. Purification and characterization of mitochondrial thioesterase from rabbit myocardium and its inhibition by palmitoyl carnitine (1984), Biochim. Biophys. Acta, 802, 197-202.
Organisms: Oryctolagus cuniculus
Natural substrates and products: palmitoyl-CoA + H2O -> CoA + palmitate
Substrates and products: hexadecanoyl-CoA + H2O -> CoA + hexadecanoate (i.e. palmitoyl-CoA); n-butyryl-CoA + H2O -> CoA + n-butanoate; oleoyl-CoA + H2O -> CoA + oleate
Metals and ions: Mg2+
Inhibitors (-): Ca2+; L-palmitoyl carnitine (competitively inhibits at 0.02-04 mM)
Specific activity: 1.8 µmol/min/mg
Localisation: mitochondrion
Source tissue: heart; myocardium
Subunits: tetramer (4 * 43000, SDS-PAGE)
Molecular weight: 43000 Da (4 * 43000, SDS-PAGE); 170000 Da (gel filtration)
pH optimum: 8
Purification: 705fold

Mentlein, R.; Berge, R.K.; Heymann, E. Identity of purified monoacylglycerol lipase, palmitoyl-CoA hydrolase and aspirin-metabolizing carboxylesterase from rat liver microsomal fractions. A comparative study with enzymes purified in different laboratories (1985), Biochem. J., 232, 479-483.
Organisms: Rattus norvegicus
Inhibitors (-): bis-(4-nitrophenyl) phosphate; Ca2+; HPO42-; Mg2+
Localisation: cytosol; microsome; mitochondrion
Source tissue: liver
Molecular weight: 60000 gel electrophoresis

Berge, R.K.; Aarsland, A. Correlation between the cellular level of long-chain acyl-CoA, peroxisomal beta-oxidation, and palmitoyl-CoA hydrolase activity in rat liver. Are the two enzyme systems regulated by a substrate-induced mechanism? (1985), Biochim. Biophys. Acta, 837, 141-151.
Organisms: Rattus norvegicus
Activators (+): Clofibrate; niadenate; nicotinic acid; tiadenol
Localisation: endoplasmic reticulum; mitochondrion; peroxisome
Source tissue: liver

Fischer, B.E. Localization of hydrolytic enzymes in Acinetobacter calcoaceticus (1986), J. Basic Microbiol., 26, 9-14.
Organisms: Acinetobacter calcoaceticus
Localisation: cytosol; outer membrane

Sanjanwala, M.; Sun, G.Y.; MacQuarrie, R.A. Purification of long-chain acyl-CoA hydrolase from bovine heart microsomes and regulation of activity by lysophospholipids (1987), Arch. Biochem. Biophys., 258, 299-306.
Organisms: Bos taurus
Substrates and products: arachidonoyl-CoA + H2O -> CoA + arachidonate (most effective substrate); oleoyl-CoA + H2O -> CoA + oleate
Inhibitors (-): acetyl-CoA; Ca2+ (weakly inhibitory); lysophosphatidylcholine (strongly inhibitory); lysophosphatidylethanolamine (weakly inhibitory); lysophosphatidylinositol (strong inhibition); lysophosphatidylserine (weakly inhibitory); Mg2+ (weak inhibition); Mn2+ (weakly inhibitory); sodium deoxycholate; Triton X-100
KM: 0.0004 mM for Arachidonoyl-CoA; 0.0026 mM for oleoyl-CoA
Specific activity: 6 µmol/min/mg
Localisation: microsome
Source tissue: heart
Subunits: x * 40000, SDS-PAGE; x * 41000, SDS-PAGE
Molecular weight: 40000 Da (x * 40000, SDS-PAGE); 41000 Da (x * 41000, SDS-PAGE)

Berge, R.K.; Nilsson, A.; Husoy, A.M. Rapid stimulation of liver palmitoyl-CoA synthetase, carnitine palmitoyltransferase and glycerophosphate acyltransferase compared to peroxisomal beta-oxidation and palmitoyl-CoA hydrolase in rats fed high-fat diets (1988), Biochim. Biophys. Acta, 960, 417-426.
Organisms: Rattus norvegicus
Substrates and products: acyl-CoA + H2O -> CoA + a carboxylate (long-chain fatty-acyl-CoA)
Activators (+): fish oil (partially hydrogenated, hydrolase activity reaches maximum after administration of the dietary oil for 6.5 days)
Localisation: microsome; mitochondrion; peroxisome
Source tissue: liver

Winkler, U.; Saeftel, W.; Stabenau, H. Beta-oxidation of fatty acids in algae: Localization of thiolase and acyl-CoA oxidizing enzymes in three different organisms (1988), Planta, 175, 91-98.
Organisms: Bumilleriopsis filiformis, Eremosphaera viridis, Mougeotia scalaris
Natural substrates and products: palmitoyl-CoA + H2O -> CoA + palmitate [Bumilleriopsis filiformis, Eremosphaera viridis, Mougeotia scalaris]
Substrates and products: decanoyl-CoA + H2O -> CoA + decanoate [Bumilleriopsis filiformis, Eremosphaera viridis, Mougeotia scalaris]; dodecanoyl-CoA + H2O i.e. lauroyl-CoA; products: CoA + dodecanoate [Bumilleriopsis filiformis, Eremosphaera viridis, Mougeotia scalaris]; hexadecanoyl-CoA + H2O i.e. palmitoyl-CoA; products: CoA + hexadecanoate [Bumilleriopsis filiformis, Eremosphaera viridis, Mougeotia scalaris]; hexanoyl-CoA + H2O -> CoA + hexanoate [Bumilleriopsis filiformis, Eremosphaera viridis, Mougeotia scalaris]; n-butyryl-CoA + H2O -> CoA + n-butanoate [Bumilleriopsis filiformis, Eremosphaera viridis, Mougeotia scalaris]; octadecanoyl-CoA + H2O i.e. stearoyl-CoA; products: CoA + octadecanoate [Bumilleriopsis filiformis, Eremosphaera viridis, Mougeotia scalaris]; palmitoyl-CoA + H2O -> CoA + palmitate [Bumilleriopsis filiformis, Eremosphaera viridis, Mougeotia scalaris]
Activators (+): Clofibrate [Bumilleriopsis filiformis, Eremosphaera viridis, Mougeotia scalaris]; monoethylhexylphthalate [Bumilleriopsis filiformis, Eremosphaera viridis, Mougeotia scalaris]
Localisation: chloroplast [Mougeotia scalaris]; mitochondrion [Bumilleriopsis filiformis, Eremosphaera viridis]; peroxisome [Eremosphaera viridis, Mougeotia scalaris]
KM (mM): 0.07 0.08 hexadecanoyl-CoA [Mougeotia scalaris]
Specific activity (µmol/min/mg): 0.2 1.2 [Mougeotia scalaris]
pH Optimum: 6.5 [Mougeotia scalaris]; 6.5 in the mitochondria [Eremosphaera viridis]; 8 [Bumilleriopsis filiformis]; 8 in the peroxisomes [Eremosphaera viridis]

Alexson, S.E.H.; Mentlein, R.; Wernstedt, C.; Hellman, U. Isolation and characterization of microsomal acyl-CoA thioesterase. A member of the rat liver microsomal carboxylesterase multi-gene family (1993), Eur. J. Biochem., 214, 719-727.
Organisms: Rattus norvegicus
Protein: P80250
Substrates and products: 2-nitrophenyl acetate + H2O -> 2-nitrophenol + acetate (synthetic substrate); acyl-CoA + H2O -> CoA + a carboxylate; tetradecanoyl-CoA + H2O -> CoA + tetradecanoate (i.e. myristoyl-CoA)
Specific activity: 3.5 µmol/min/mg (purified enzyme)
Localisation: microsome
Source tissue: liver
Subunits: monomer (1 * 59000, SDS-PAGE); trimer; trimer (3 * 59000, SDS-PAGE under nonreducing conditions)
Molecular weight: 59000 Da (gel filtration); 59000 Da (3 * 59000, SDS-PAGE under nonreducing conditions)
pI: 6.1
Purification: 85fold; to near homogeneity

Poupon, V.; Begue, B.; Gagnon, J.; Dautry-Varsat, A.; Cerf-Bensussan, N.; Benmerah, A. Molecular cloning and characterization of MT-ACT48, a novel mitochondrial acyl-CoA thioesterase (1999), J. Biol. Chem., 274, 19188-19194.
Organisms: Arabidopsis thaliana, Bacillus subtilis, Caenorhabditis elegans, Drosophila melanogaster, Escherichia coli, Haemophilus influenzae, Helicobacter pylori, Homo sapiens, Oryctolagus cuniculus, Rattus norvegicus, Mus musculus
Protein: Acot9 (Q9R0X4) (Acot9 (Q9R0X4): mitochondrial p48 enzyme MT-ACT48-1, isozyme 1; Acot9 (Q9R0X4): mitochondrial p48 enzyme MT-ACT48-2, isozyme 2) [Mus musculus]
Substrates and products: acyl-CoA + H2O -> CoA + a carboxylate [Homo sapiens, Oryctolagus cuniculus, Mus musculus]; acyl-CoA + H2O -> CoA + a carboxylate (long-chain fatty-acyl-CoA) [Escherichia coli, Rattus norvegicus]; decanoyl-CoA + H2O -> CoA + decanoate [Escherichia coli, Rattus norvegicus, Mus musculus]; hexanoyl-CoA + H2O -> CoA + hexanoate [Escherichia coli, Mus musculus]; octadecanoyl-CoA + H2O -> CoA + octadecanoate [Escherichia coli, Rattus norvegicus, Mus musculus]; tetradecanoyl-CoA + H2O -> CoA + tetradecanoate [Mus musculus]; tetradecanoyl-CoA + H2O -> CoA + tetradecanoate (i.e. myristoyl-CoA) [Escherichia coli, Rattus norvegicus]
Localisation: cytosol [Homo sapiens, Rattus norvegicus, Oryctolagus cuniculus]; endoplasmic reticulum [Rattus norvegicus, Arabidopsis thaliana]; mitochondrion [Homo sapiens, Rattus norvegicus, Oryctolagus cuniculus, Mus musculus]
Source tissue: aorta [Homo sapiens]; brain [Homo sapiens, Rattus norvegicus, Oryctolagus cuniculus]; liver [Homo sapiens, Rattus norvegicus]; ubiquitous expression [Mus musculus]; ovary [Homo sapiens]; placenta [Homo sapiens]; spleen [Homo sapiens, Rattus norvegicus]; testis [Homo sapiens, Rattus norvegicus]; thyroid gland [Homo sapiens]
Post-translational modification: no glycoprotein (p48 is not N-glycosylated and does not enter the secretion pathway) [Mus musculus]
Subunits: x * 48000, SDS-PAGE [Mus musculus]
Molecular weight: 48000 Da (x * 48000, SDS-PAGE) [Mus musculus]
pH optimum: 8 [Rattus norvegicus]; 8 (assay at) [Oryctolagus cuniculus, Mus musculus]
Temperature optimum: 22 °C (assay at) [Mus musculus]
Cloning: from murine EST library, DNA and amino acid sequence determination and analysis, transient expression in HeLa cells, expression as inactive GST-fusion protein in bacteria [Mus musculus]
Purification: recombinant from HeLa cells [Mus musculus]
Names used: MT-ACT48 (2 isozymes) [Mus musculus]

Pazirandeh, M.; Chirala, S.S.; Wakil, S.J. Site-directed mutagenesis studies on the recombinant thioesterase domain of chicken fatty acid synthase expressed in Escherichia coli (1991), J. Biol. Chem., 266, 20946-20952.
Organisms: Gallus gallus
Natural substrates and products: palmitoyl-CoA + H2O -> CoA + palmitate
Substrates and products: hexadecanoyl-CoA + H2O -> CoA + hexadecanoate (i.e. palmitoyl-CoA)
Inhibitors (-): diethyldicarbonate; iodoacetamide
Source tissue: liver
Cloning: expression in Escherichia coli

Broustas, C.G.; Larkins, L.K.; Uhler, M.D.; Hajra, A.K. Molecular cloning and expression of cDNA encoding rat brain cytosolic acyl-coenzyme A thioester hydrolase (1996), J. Biol. Chem., 271, 10470-10476.
Organisms: Homo sapiens, Rattus norvegicus
Protein: Acot7 (Q64559) [Rattus norvegicus]
Activators (+): isopropyl thiogalactoside [Rattus norvegicus]
Inhibitors (-): bovine serum albumin [Rattus norvegicus]; diethyldicarbonate [Rattus norvegicus]; p-hydroxymercuribenzoate [Rattus norvegicus]
KM: 0.045 mM for hexadecanoyl-CoA (the induced E. coli enzyme) [Rattus norvegicus]; 0.06 mM for hexadecanoyl-CoA (brain ACT) [Rattus norvegicus]
Localisation: cytosol [Homo sapiens, Rattus norvegicus]
Source tissue: brain [Homo sapiens, Rattus norvegicus]; brown adipose tissue [Rattus norvegicus]; heart [Rattus norvegicus]; liver [Homo sapiens, Rattus norvegicus]; testis [Homo sapiens, Rattus norvegicus]
Subunits: x * 40000, SDS-PAGE [Homo sapiens, Rattus norvegicus]; x * 40900, SDS-PAGE [Rattus norvegicus]
Molecular weight: 40000 Da (x * 40000, SDS-PAGE) [Homo sapiens, Rattus norvegicus]; 40900 Da (x * 40900, SDS-PAGE) [Rattus norvegicus]
Storage: -70°C in the presence of 20% glycerol over 1 month [Rattus norvegicus]
Cloning: expression in Escherichia coli [Homo sapiens, Rattus norvegicus]

Svensson, L.T.; Alexson, S.E.H.; Hiltunen, J.K. Very long chain and long chain acyl-CoA thioesterase in rat liver mitochondria (1995), J. Biol. Chem., 270, 12177-12183.
Organisms: Rattus norvegicus
Natural substrates and products: palmitoyl-CoA + H2O -> CoA + palmitate
Substrates and products: arachidonoyl-CoA + H2O -> CoA + arachidonate; decanoyl-CoA + H2O -> CoA + decanoate; dodecanoyl-CoA + H2O -> CoA + dodecanoate (i.e. lauroyl-CoA); hexadecanoyl-CoA + H2O -> CoA + hexadecanoate (i.e. palmitoyl-CoA); octadecanoyl-CoA + H2O -> CoA + octadecanoate (i.e. stearoyl-CoA); octanoyl-CoA + H2O -> CoA + octanoate; tetradecanoyl-CoA + H2O -> CoA + tetradecanoate (i.e. myristoyl-CoA)
Activators (+): Triton X-100 (0.005% slightly stimulates the activity)
Inhibitors (-): p-chloromercuribenzoic acid; Triton X-100 (0.05-.0025% inhibits the activity)
Localisation: cytosol; mitochondrion; peroxisome
Source tissue: liver
Molecular weight: 40000 Da (gel filtration)
pH optimum: 8-9

Svensson, L.T.; Engberg, S.T.; Aoyama, T.; Usuda, N.; Alexson, S.E.H.; Hashimoto, T. Molecular cloning and characterization of mitochondrial peroxisome proliferator-induced acyl-CoA thioesterase from rat liver (1998), Biochem. J., 329, 601-608.
Organisms: Rattus norvegicus
Protein: Acot2 (O55171), Acot1 (O88267), Acot7 (Q64559) (Acot2 (O55171): male Sprague-Dawley rats, mitochondrial isozyme; Acot1 (O88267): male Sprague-Dawley rats, cytosolic isozyme; Acot7 (Q64559): male sprague-dawley rats)
Activators (+): di(2-ethylhexyl)phthalate; di(2-ethylhexyl)phthalate (strong induction in liver, moderately in kidney); di(2-ethylhexyl)phthalate (induction in liver, slightly in kidney)
Localisation: cytosol; cytosol (isozyme CTE I); mitochondrion; mitochondrion (isozyme MTE I); peroxisome (isozyme PTE I)
Source tissue: heart; kidney; liver
Subunits: x * 45000, SDS-PAGE; x * 46000, SDS-PAGE
Molecular weight: 45000 Da; 45000 Da (x * 45000, SDS-PAGE); 46000 Da (x * 46000, SDS-PAGE); 49710 Da (polypeptide from translation of MET-I cDNA)
Cloning: DNA and amino acid sequence determination and analysis, expression in CHO cells; expression of cDNA in chinese hamster ovary cells

Yamada, J.; Matsumoto, I.; Furihata, T.; Sakuma, M.; Suga, T. Purification and properties of long-chain acyl-CoA hydrolases from the liver cytosol of rats treated with peroxisome proliferator (1994), Arch. Biochem. Biophys., 308, 118-125.
Organisms: Rattus norvegicus
Natural substrates and products: palmitoyl-CoA + H2O -> CoA + palmitate
Substrates and products: hexadecanoyl-CoA + H2O i.e. palmitoyl-CoA; products: CoA + hexadecanoate; octadecanoyl-CoA + H2O i.e. stearoyl-CoA; products: CoA + octadecanoate; oleoyl-CoA + H2O -> CoA + oleate; palmitoyl-CoA + H2O -> CoA + palmitate
Activators (+): di(2-ethylhexyl)phthalate
Inhibitors (-): ATP inhibits ACH1 but not ACH2; bezafibrate; Ca2+ inhibits ACH1, but ACH 2 just at higher concentrations; Clofibrate; Mg2+ inhibits ACH1, but ACH2 just at higher concentrations; Mn2+ inhibits ACH1, but ACH2 just at higher concentrations; p-chloromercuribenzoic acid
Localisation: cytosol; peroxisome
Source tissue: brain; heart; kidney; liver; testis
Subunits: dimer 2 * 37000, gel filtration of ACH1
Molecular weight: 37000 2 * 37000, gel filtration of ACH1; 43000 gel filtration, ACH2; 73000 gel filtration, ACH1; 148000 gel filtration
Temperature optimum: 30 CHA1 and ACH2
Purification: 30fold, ACH2 and 170fold, ACH1
pH Optimum: 7.4 ACH1 and ACH2

Broustas, C.G.; Hajra, A.K. Purification, properties, and specificity of rat brain cytosolic fatty acyl coenzyme A hydrolase (1995), J. Neurochem., 64, 2345-2353.
Organisms: Rattus norvegicus
Natural substrates and products: hexadecanoyl-CoA + H2O -> CoA + hexadecanoate (i.e. palmitoyl-CoA)
Substrates and products: acetoacetyl-CoA + H2O -> CoA + acetoacetate (8% activity compared to palmitoyl-CoA); acetyl-CoA + H2O -> CoA + acetate (no activity); acyl-CoA + H2O -> CoA + a carboxylate (broad specificity for medium-chain to long-chain acyl-CoA); acyl-CoA + H2O -> CoA + a carboxylate (saturated and unsaturated acyl-CoA); acyl-CoA + H2O -> CoA + a carboxylate (specific for acyl-CoA, S-palmitoyl-glutathione and S-palmitoyl-cysteine are no substrates); arachidonoyl-CoA + H2O -> CoA + arachidonate (i.e. all-cis-5,8,11,14-eicosatetranoate); dodecanoyl-CoA + H2O -> CoA + dodecanoate (best substrate); dodecanoyl-CoA + H2O -> CoA + dodecanoate (i.e. lauroyl-CoA); no activity with malonyl-CoA, ligneceroyl-CoA, and nervonoyl-CoA; n-butyryl-CoA + H2O -> CoA + n-butanoate (no activity); tetradecanoyl-CoA + H2O -> CoA + tetradecanoate
Activators (+): bovine serum albumin (a small amount activates the hydrolase)
Inhibitors (-): 1-acyl-sn-glycerol-3-phosphocholine (competitive inhibition at low concentration of palmitoyl-CoA); bovine serum albumin (a high amount inhibits the hydrolase); Ca2+ (50% inhibition at 1.6 mM); diethyldicarbonate (inactivation); L-palmitoyl carnitine (competitive to acyl-CoA); lysophosphatidylcholine; lysophosphatidylinositol; methyl methanethiosulfonate (slight inhibition); Mg2+ (50% inhibition at 1.6 mM); no inhibition by NEM, iodoacetamide, L-carnitine; octylglucoside (50% inhibition at 0.3%); p-hydroxymercuribenzoate; PMSF (no inhibition); SDS (50% inhibition at 0.035%); sodium deoxycholate (50% inhibition at 0.04%); Triton X-100 (50% inhibition at 0.01%)
KM: 0.0038 mM for dodecanoyl-CoA (pH 7.5, 37°C); 0.0046 mM for Arachidonoyl-CoA (pH 7.5, 37°C); 0.0058 mM for hexadecanoyl-CoA (pH 7.5, 37°C)
Specific activity: 1478 µmol/min/mg (purified enzyme, substrate palmitoyl-CoA)
Localisation: cytosol
Source tissue: brain
Subunits: x * 40900, SDS-PAGE; tetramer (4 * 40900, SDS-PAGE)
Molecular weight: 40900 Da (4 * 40900, SDS-PAGE); 40900 Da (x * 40900, SDS-PAGE); 148000 Da (gel filtration)
pH optimum: 7.5 (assay at)
Temperature optimum: 37 °C (assay at)
Stability: 30% ethylene glycol, 50% loss of activity after 5 days; purified enzyme needs 30% v/v ethylene glycol for stabilization
Storage: -70°C in the presence of 20% glycerol over 1 month; -70°C, partially purified enzyme, at least 1 month without loss of activity; -70°C, pure enzyme, 0.1 M potassium phosphate, pH 7.5, 30% v/v ethylene glycol, loss of 50% activity within 5 days
Purification: 3500fold to homogeneity from brain cytosol

Yamada, J.; Kurata, A.; Hirata, M.; Taniguchi, T.; Takama, H.; Furihata, T.; Shiratori, K.; Iida, N.; Takagi-Sakuma, M.; Watanabe, T.; Kurosaki, K.; Endo, T.; Suga, T. Purification, molecular cloning, and genomic organization of human brain long-chain acyl-CoA hydrolase (1999), J. Biochem., 126, 1013-1019.
Organisms: Homo sapiens
Protein: ACOT7 (O00154) (human brain long-chain acyl-CoA hydrolase hBACH)
Substrates and products: acyl-CoA + H2O -> CoA + a carboxylate (acyl-CoA of chain length C8-C18); acyl-CoA + H2O -> CoA + a carboxylate (long-chain fatty-acyl-CoA); arachidonoyl-CoA + H2O -> CoA + arachidonate; dodecanoyl-CoA + H2O -> CoA + dodecanoate; hexadecanoyl-CoA + H2O -> CoA + hexadecanoate (best substrate); hexadecanoyl-CoA + H2O -> CoA + hexadecanoate (i.e. palmitoyl-CoA); octanoyl-CoA + H2O -> CoA + octanoate; oleoyl-CoA + H2O -> CoA + oleate
Inhibitors (-): p-chloromercuribenzoic acid
KM: 0.0064 mM for hexadecanoyl-CoA (pH 7.4, 30°C); 0.0076 mM for dodecanoyl-CoA (pH 7.4, 30°C); 0.0088 mM for oleoyl-CoA (pH 7.4, 30°C); 0.0092 mM for Arachidonoyl-CoA (pH 7.4, 30°C); 0.014 mM for octanoyl-CoA (pH 7.4, 30°C)
Specific activity: 198 µmol/min/mg (purified native enzyme, substrate palmitoyl-CoA)
Localisation: cytosol
Source tissue: brain
Subunits: oligomer (n * 43000, enzyme is a dimer or a trimer of MW 100 kDa, SDS-PAGE)
Molecular weight: 43000 Da (n * 43000, enzyme is a dimer or a trimer of MW 100 kDa, SDS-PAGE); 100000 Da (gel filtration)
pH optimum: 7.4 (assay at)
Temperature optimum: 30 °C (assay at)
Cloning: DNA sequence determination and analysis, chromosome mapping 1p36.2, expression in Escherichia coli
Purification: from brain

Yamada, J.; Furihata, T.; Tamura, H.; Watanabe, T.; Suga, T. Long-chain acyl-CoA hydrolase from rat brain cytosol: purification, characterization, and immunohistochemical localization (1996), Arch. Biochem. Biophys., 326, 106-114.
Organisms: Bos taurus, Homo sapiens, Mesocricetus auratus, Sus scrofa, Canis lupus familiaris, Cavia porcellus, Oryctolagus cuniculus, Platyrrhini, Rattus norvegicus
Protein: beagle [Canis lupus familiaris]; albino Hartley guinea pig [Cavia porcellus]; Japanese white rabbit [Oryctolagus cuniculus]; crab eating [Platyrrhini]; Wistar rats [Rattus norvegicus]
Natural substrates and products: palmitoyl-CoA + H2O -> CoA + palmitate [Cavia porcellus, Homo sapiens, Rattus norvegicus, Sus scrofa, Oryctolagus cuniculus, Canis lupus familiaris, Mesocricetus auratus, Platyrrhini]
Substrates and products: hexadecanoyl-CoA + H2O -> CoA + hexadecanoate (i.e. palmitoyl-CoA) [Cavia porcellus, Homo sapiens, Rattus norvegicus, Sus scrofa, Oryctolagus cuniculus, Mesocricetus auratus, Platyrrhini]; octadecanoyl-CoA + H2O -> CoA + octadecanoate (i.e. stearoyl-CoA) [Rattus norvegicus]; oleoyl-CoA + H2O -> CoA + oleate [Cavia porcellus, Homo sapiens, Rattus norvegicus, Sus scrofa, Bos taurus, Oryctolagus cuniculus]
Inhibitors (-): Ca2+ [Bos taurus, Oryctolagus cuniculus, Rattus norvegicus]; Mg2+ [Bos taurus, Rattus norvegicus]; Mn2+ [Bos taurus, Rattus norvegicus, Sus scrofa]; p-chloromercuribenzoic acid [Rattus norvegicus]
KM: 0.0057 mM for hexadecanoyl-CoA [Rattus norvegicus]
Localisation: cytosol [Homo sapiens, Rattus norvegicus, Sus scrofa, Oryctolagus cuniculus]
Source tissue: brain [Cavia porcellus, Homo sapiens, Rattus norvegicus, Sus scrofa, Bos taurus, Oryctolagus cuniculus, Canis lupus familiaris, Mesocricetus auratus, Platyrrhini]; cerebellum [Rattus norvegicus]; cerebral cortex [Cavia porcellus, Rattus norvegicus]; corpus striatum [Rattus norvegicus]; hippocampus [Rattus norvegicus]; medulla oblongata [Rattus norvegicus]; neuron [Rattus norvegicus]; olfactory bulb [Rattus norvegicus]; pons [Rattus norvegicus]; spinal cord [Rattus norvegicus]
Subunits: trimer (3 * 36000, SDs-PAGE) [Rattus norvegicus]
Molecular weight: 36000 Da (3 * 36000, SDs-PAGE) [Rattus norvegicus]; 104000 Da (gel filtration) [Rattus norvegicus]
pH optimum: 7.1-8.3 [Rattus norvegicus]
Temperature optimum: 30 °C [Rattus norvegicus]
Stability: 20% ethylene glycol or 0.001mM ammonium sulfate overcomes cold lability [Rattus norvegicus]
Storage: stable at 25°C over 24 h [Rattus norvegicus]
Purification: 680fold [Rattus norvegicus]

Diczfalusy, M.A.; Alexson, S.E.H. Isolation and characterization of novel long-chain acyl-CoA thioesterase/carboxylesterase isoenzymes from Candida rugosa (1996), Arch. Biochem. Biophys., 334, 104-112.
Organisms: Diutina rugosa
Natural substrates and products: palmitoyl-CoA + H2O -> CoA + palmitate
Substrates and products: arachidonoyl-CoA + H2O -> CoA + arachidonate; dodecanoyl-CoA + H2O -> CoA + dodecanoate (i.e. lauroyl-CoA); hexadecanoyl-CoA + H2O -> CoA + hexadecanoate (i.e. palmitoyl-CoA); octadecanoyl-CoA + H2O -> CoA + octadecanoate (i.e. stearoyl-CoA); oleoyl-CoA + H2O -> CoA + oleate; tetradecanoyl-CoA + H2O -> CoA + tetradecanoate (i.e. myristoyl-CoA)
Metals and ions: Ca2+ (slightly stimulates at low concentrations); Mg2+ (slightly stimulates at low concentrations)
Activators (+): Triton X-100 (slightly stimulates at low concentrations)
Inhibitors (-): diisopropylfluorophosphate; Mg2+; p-chloromercuribenzoic acid; Triton X-100
KM: 0.325 mM for dodecanoyl-CoA
Specific activity: 90 µmol/min/mg
Subunits: x * 40000, SDS-PAGE; monomer (1 * 40000, SDS-PAGE)
Molecular weight: 40000 Da (gel filtration)
pH optimum: 7-7.5
Temperature optimum: 45 °C

Shin, S.O.; Kameyama, Y.; Yoshida, M.; Takatsu, F.; Shinkai, A.; Inokuchi, H.; Saito, Y.; Yokota, Y. Characterization of microsomal long-chain acyl-CoA hydrolase activity in the rat submandibular gland (1994), Int. J. Biochem., 26, 279-285.
Organisms: Rattus norvegicus
Natural substrates and products: palmitoyl-CoA + H2O -> CoA + palmitate
Substrates and products: arachidonoyl-CoA + H2O -> CoA + arachidonate; docosahexaenoyl-CoA + H2O -> CoA + docosahexaenoate; eicosapentaenoyl-CoA + H2O -> CoA + eicosapentaenoate; gamma-linolenoyl-CoA + H2O -> CoA + gamma-linolenoate; hexadecanoyl-CoA + H2O -> CoA + hexadecanoate (i.e. palmitoyl-CoA); linolenoyl-CoA + H2O -> CoA + linolenoate; linoleoyl-CoA + H2O -> CoA + linoleate; octadecanoyl-CoA + H2O -> CoA + octadecanoate (i.e. stearoyl-CoA); oleoyl-CoA + H2O -> CoA + oleate
Specific activity: 70-100 µmol/min/mg
Localisation: microsome
Source tissue: liver; submandibular gland

Skorve, J.; Rosendal, J.; Vaagenes, H.; Knudsen, J.; Lillehaug, J.R.; Berge, R.K. Fatty acyl-CoA oxidase activity is induced before long-chain acyl-CoA hydrolase activity and acyl-CoA binding protein in liver of rat treated with peroxisome proliferating 3-thia fatty acids (1995), Xenobiotica, 25, 1181-1194.
Organisms: Rattus norvegicus
Activators (+): 3-thiadicarboxylic acid; tetradecylthioacetic acid
Localisation: peroxisome
Source tissue: liver

Sanchez, R.M.; Alegret, M.; Adzet, T.; Merlos, M.; Laguna, J.C. Differential inhibition of long chain acyl-CoA hydrolases by hypolipidemic drugs in vitro (1992), Biochem. Pharmacol., 43, 639-644.
Organisms: Rattus norvegicus
Natural substrates and products: palmitoyl-CoA + H2O -> CoA + palmitate
Substrates and products: hexadecanoyl-CoA + H2O i.e. palmitoyl-CoA; products: CoA + hexadecanoate; palmitoyl-CoA + H2O -> CoA + palmitate
Inhibitors (-): bezafibrate; Clofibrate; gemfibrozil
Localisation: cytosol; microsome; mitochondrion
Source tissue: brain
Stability: bovine serum albumin stabilizes
Specific activity (µmol/min/mg): 40

Yamada, J.; Suga, K.; Furihata, T.; Kitahara, M.; Watanabe, T.; Hosokawa, M.; Satoh, T.; Suga, T. cDNA cloning and genomic organization of peroxisome proliferator-inducible long-chain acyl-CoA hydrolase from rat liver cytosol (1998), Biochem. Biophys. Res. Commun., 248, 608-612.
Organisms: Rattus norvegicus
Activators (+): di(2-ethylhexyl)phthalate
Localisation: cytosol; peroxisome
Source tissue: liver
Cloning: expression in Escherichia coli

Dixon, A.; Osterloh, J.; Becker, C. Inhibition of palmitoyl Co-enzyme A hydrolase in mitochondria and microsomes by pharmaceutical organic anions (1990), J. Pharm. Sci., 79, 103-105.
Organisms: Rattus norvegicus
Natural substrates and products: palmitoyl-CoA + H2O -> CoA + palmitate
Substrates and products: hexadecanoyl-CoA + H2O i.e. palmitoyl-CoA; products: CoA + hexadecanoate; palmitoyl-CoA + H2O -> CoA + palmitate
Inhibitors (-): 2,4-dichlorophenoxyacetate reduced activity in microsomes and mitochondria; 4-Pentenoate reduced activity in microsomes; Acetyl salicylate reduced activity in microsomes; Clofibrate reduced activity of the mitochondrial enzyme; Ibuprofen reduced activity in microsomes and mitochondria; Valproate reduced activity in microsomes and mitochondria
Localisation: microsome; mitochondrion

Engberg, S.T.; Aoyama, T.; Alexson, S.E.H.; Hashimoto, T.; Svensson, L.T. Peroxisome proliferator-induced acyl-CoA thioesterase from rat liver cytosol: molecular cloning and functional expression in chinese hamster ovary cells (1997), Biochem. J., 323, 525-531.
Organisms: Cricetulus griseus, Rattus norvegicus
Protein: Acot7 (Q64559) (Acot7 (Q64559): male sprague-dawley rats) [Rattus norvegicus]
Natural substrates and products: hexadecanoyl-CoA + H2O -> CoA + hexadecanoate (i.e. palmitoyl-CoA) [Cricetulus griseus, Rattus norvegicus]
Substrates and products: acyl-CoA + H2O -> CoA + a carboxylate [Cricetulus griseus, Rattus norvegicus]; decanoyl-CoA + H2O -> CoA + decanoate [Cricetulus griseus, Rattus norvegicus]; dodecanoyl-CoA + H2O -> CoA + dodecanoate [Cricetulus griseus, Rattus norvegicus]; octadecanoyl-CoA + H2O -> CoA + octadecanoate [Cricetulus griseus, Rattus norvegicus]; octanoyl-CoA + H2O -> CoA + octanoate [Cricetulus griseus, Rattus norvegicus]; tetradecanoyl-CoA + H2O -> CoA + tetradecanoate (best substrate) [Cricetulus griseus, Rattus norvegicus]; tetradecanoyl-CoA + H2O -> CoA + tetradecanoate (i.e. myristoyl-CoA) [Cricetulus griseus, Rattus norvegicus]
Activators (+): Clofibrate (stimulates) [Rattus norvegicus]; di(2-ethylhexyl)phthalate [Rattus norvegicus]
KM: 0.002 mM for hexadecanoyl-CoA [Cricetulus griseus]; 0.01 mM for hexadecanoyl-CoA (recombinant enzyme) [Rattus norvegicus]
Specific activity: 0.086 µmol/min/mg (CHO cells, substrate palmitoyl-CoA) [Cricetulus griseus]; 0.5 µmol/min/mg (recombinant enzyme in CHO cells, substrate palmitoyl-CoA) [Rattus norvegicus]; 250 µmol/min/mg [Rattus norvegicus]
Localisation: cytosol [Rattus norvegicus]; microsome [Rattus norvegicus]
Source tissue: CHO cell [Cricetulus griseus]; liver [Rattus norvegicus]
Subunits: x * 40000, SDS-PAGE [Rattus norvegicus]
Molecular weight: 40000 Da (x * 40000, SDS-PAGE) [Rattus norvegicus]
Cloning: DNA sequence determination and analysis, subcloning in Escherichia coli, and expression in CHO cells [Rattus norvegicus]; expression of cDNA in chinese hamster ovary cells [Rattus norvegicus]
Purification: native enzyme from liver [Rattus norvegicus]

Seay, T.; Lucking, D.R. Purification and properties of acyl coenzyme A thioesterase II from Rhodopseudomonas sphaeroides (1986), Biochemistry, 25, 2480-2485.
Organisms: Cereibacter sphaeroides
Natural substrates and products: acyl-CoA + H2O -> CoA + a carboxylate; hexadecanoyl-CoA + H2O -> CoA + hexadecanoate (preferred substrate); hexadecanoyl-CoA + H2O -> CoA + hexadecanoate (i.e. palmitoyl-CoA)
Substrates and products: 3-hydroxydecanoyl-CoA + H2O -> CoA + 3-hydroxydecanoate; acyl-CoA + H2O -> CoA + a carboxylate (broad specificity for medium-chain to long-chain acyl-CoA); acyl-CoA + H2O -> CoA + a carboxylate (saturated and unsaturated acyl-CoA); decanoyl-CoA + H2O -> CoA + decanoate; dodecanoyl-CoA + H2O -> CoA + dodecanoate (i.e. lauroyl-CoA); hexadecanoyl-CoA + H2O -> CoA + hexadecanoate (best substrate); hexanoyl-CoA + H2O -> CoA + hexanoate (poor substrate); n-butyryl-CoA + H2O -> CoA + n-butanoate; octadecanoyl-CoA + H2O -> CoA + octadecanoate (preferred substrate); octadecanoyl-CoA + H2O -> CoA + octadecanoate (i.e. stearoyl-CoA); octanoyl-CoA + H2O -> CoA + octanoate; tetradecanoyl-CoA + H2O -> CoA + tetradecanoate; vaccenoyl-CoA + H2O -> CoA + vaccenoate (i.e. [trans]-11-octadecenoyl-CoA, preferred substrate of unsaturated acyl-CoA)
Inhibitors (-): diisopropylfluorophosphate (no inhibition)
KM: 0.0004 mM for octadecanoyl-CoA (pH 7.8, 22°C); 0.0005 mM for hexadecanoyl-CoA (pH 7.8, 22°C); 0.0017 mM for tetradecanoyl-CoA (pH 7.8, 22°C); 0.0018 mM for dodecanoyl-CoA (pH 7.8, 22°C); 0.0027 mM for decanoyl-CoA (pH 7.8, 22°C); 0.0055 mM for hexanoyl-CoA (pH 7.8, 22°C); 0.007 mM for octanoyl-CoA (pH 7.8, 22°C); 0.013 mM for butyryl-CoA (pH 7.8, 22°C)
Specific activity: 41.6 µmol/min/mg (purified enzyme, decanoyl-CoA as substrate)
Localisation: cytosol
Molecular weight: 120000 Da (native PAGE)
pH optimum: 8 (assay at); 8.3-8.5
Temperature optimum: 20 °C (assay at)
Stability: glycerol or ethylene glycol stabilize
Storage: -20°C, in 20% v/v glycerol or ethylene glycol, t1/2: 1 year; 4°C, in 50-70% ethylene glycol, t1/2: 60 days, upon removal of ethylene glycol: t1/2: 15 days; room temperature, not more than 1 day
Purification: 5300fold

Naggert, J.; Narasimhan, M.L.; DeVeaux, L.; Cho, H.; Randhawa, Z.I.; Cronan, J.E.; Green, B.N.; Smith, S. Cloning, sequencing, and characterization of Escherichia coli thioesterase II (1991), J. Biol. Chem., 266, 11044-11050.
Organisms: Escherichia coli
Protein: tesB (P0AGG2) (gene tesB)
Substrates and products: acyl-CoA + H2O -> CoA + a carboxylate; arachidoyl-CoA + H2O -> CoA + arachidate; decanoyl-CoA + H2O -> CoA + decanoate; decanoyl pantetheine is no substrate
Inhibitors (-): diethyldicarbonate (hydroxylamine reverses); IAA; no inhibition by iodoacetate
Specific activity: 93.8 µmol/min/mg (purified recombinant enzyme)
Localisation: cytosol
Subunits: tetramer (4 * 31842-32100, recombinant enzyme, electrospray ionization mass spectroscopy and SDS-PAGE)
Molecular weight: 123000 Da (recombinant enzyme, native PAGE)
Temperature optimum: 25 °C (assay at)
Stability: bovine serum albumin stabilizes
Crystal structure: hanging drop method, protein solution: 10 mg/ml, 5 mM NH4OH, 2 mM DTT, over equal volume of reservoir solution: 1-2 M NaCl, 0.1 M sodium formate, pH 6.0, 2 mM N,N-dimethyl-dodecylamine oxide-LDAO, few days, X-ray structure determination and analysis
Cloning: gene tes B, DNA sequence determination and analysis, no sequence similarity between Escherichia coli thioesterase II and the two types of mammalian thioesterases, i.e. the chain-terminating enzymes of de novo fatty acid synthesis; gene tesB, overexpression in the Escherichia coli host strain
Purification: native wild-type: 8000fold to homogeneity; recombinant wild-type: 4fold to homogeneity

Larson, J.D.; Kolattukudy, P.E. Isolation and characterization of an acyl-CoA thioesterase from dark-grown Euglena gracilis (1985), Arch. Biochem. Biophys., 237, 27-37.
Organisms: Euglena gracilis, Euglena gracilis Z
Protein: Z, dark-grown [Euglena gracilis, Euglena gracilis Z]
Natural substrates and products: acyl-CoA + H2O -> CoA + a carboxylate [Euglena gracilis, Euglena gracilis Z]; hexadecanoyl-CoA + H2O -> CoA + hexadecanoate [Euglena gracilis]
Substrates and products: acyl-CoA + H2O -> CoA + a carboxylate (broad specificity for medium-chain to long-chain acyl-CoA) [Euglena gracilis, Euglena gracilis Z]; decanoyl-CoA + H2O -> CoA + decanoate [Euglena gracilis, Euglena gracilis Z]; dodecanoyl-CoA + H2O -> CoA + dodecanoate (i.e. lauroyl-CoA) [Euglena gracilis, Euglena gracilis Z]; hexanoyl-CoA + H2O -> CoA + hexanoate (poor substrate) [Euglena gracilis]; n-butyryl-CoA + H2O -> CoA + n-butanoate (poor substrate) [Euglena gracilis]; octadecanoyl-CoA + H2O -> CoA + octadecanoate (preferred substrate) [Euglena gracilis]; octadecanoyl-CoA + H2O -> CoA + octadecanoate (i.e. stearoyl-CoA) [Euglena gracilis]; octanoyl-CoA + H2O -> CoA + octanoate [Euglena gracilis, Euglena gracilis Z]; tetradecanoyl-CoA + H2O -> CoA + tetradecanoate (best substrate) [Euglena gracilis]; tetradecanoyl-CoA + H2O -> CoA + tetradecanoate (i.e. myristoyl-CoA) [Euglena gracilis]
Activators (+): bovine serum albumin (activation) [Euglena gracilis]; bovine serum albumin (effect of stimulation increases as chain-length increases up to C-12 and decreases progressively as chain-length increases beyond C-12, inhibitory with octadecanoyl-CoA as substrate) [Euglena gracilis]; hexadecanol (activation, only with acyl-CoA of more than C-8 as substrates) [Euglena gracilis]; Tetradecanol (activation, only with acyl-CoA of more than C-8 as substrates) [Euglena gracilis]; Triton X-100 (activation, 0.005%, dodecanoyl-CoA as substrate) [Euglena gracilis]
Inhibitors (-): bovine serum albumin (octadecanoyl-CoA as substrate, stimulates with C-6 to C-12 CoA as substrates) [Euglena gracilis]; diethyldicarbonate (hydroxylamine reverses) [Euglena gracilis]; diisopropylfluorophosphate [Euglena gracilis]; dodecanoyl-CoA (substrate inhibition) [Euglena gracilis]; no inhibition by NEM [Euglena gracilis]; O,O-Diethyl-O-(2,4,5-trichlorophenyl)-phosphate [Euglena gracilis]; O,O-Diethyl-O-(3,5,6-trichloro-2-pyridyl)-phosphate [Euglena gracilis]; O,O-diethyl-O-(3,5,6-trichloro-2-pyridyl)-phosphorothionate (i.e. Chloropyrifos) [Euglena gracilis]; O,O-Dimethyl-O-(2,4,5-trichloro-1-phenyl)-phosphate [Euglena gracilis]; O,O-Dimethyl-O-(3,5,6-trichloro-2-pyridyl)-phosphate (i.e. Fospirate) [Euglena gracilis]; p-hydroxymercuribenzoate (weak inhibition) [Euglena gracilis]; tetradecanoyl-CoA (substrate inhibition) [Euglena gracilis]
KM: effect of pH on kinetic data [Euglena gracilis]; 0.014 mM for dodecanoyl-CoA (pH 7.0, 30°C) [Euglena gracilis]; 0.017 mM for hexadecanoyl-CoA (pH 7.0, 30°C) [Euglena gracilis]; 0.024 mM for tetradecanoyl-CoA (pH 7.0, 30°C) [Euglena gracilis]; 0.027 mM for decanoyl-CoA (pH 7.0, 30°C) [Euglena gracilis]; 0.034 mM for octadecanoyl-CoA (pH 7.0, 30°C) [Euglena gracilis]; 0.043 mM for octanoyl-CoA (pH 7.0, 30°C) [Euglena gracilis]; 0.077 mM for hexanoyl-CoA (pH 7.0, 30°C) [Euglena gracilis]
Specific activity: 9.5 µmol/min/mg (purified enzyme, lauroyl-CoA as substrate) [Euglena gracilis]
Localisation: cytosol [Euglena gracilis]
Subunits: monomer (1 * 37000, SDS-PAGE) [Euglena gracilis]
Molecular weight: 37000 Da (gel filtration) [Euglena gracilis]
pH optimum: pH-optimum depends on chain-length of acyl-CoA substrate [Euglena gracilis]; 4.5 (hexanoyl-CoA or octanoyl-CoA as substrate) [Euglena gracilis]; 5 (decanoyl-CoA as substrate) [Euglena gracilis]; 5.5 (dodecanoyl-CoA as substrate) [Euglena gracilis]; 6-6.5 (tetradecanoyl-CoA as substrate) [Euglena gracilis]; 6.5 (hexadecanoyl-CoA as substrate) [Euglena gracilis]; 7 (octadecanoyl-CoA as substrate) [Euglena gracilis]
pH range: 4.5-7 (about 75% of maximal activity at pH 4.5 and about half-maximal activity at pH 7.0, dodecanoyl-CoA as substrate) [Euglena gracilis]; 6.2-8 (about half-maximal activity at pH 6.2 and pH 8.0, octadecanoyl-CoA as substrate) [Euglena gracilis]
Temperature optimum: 30 °C (assay at) [Euglena gracilis]
pH stability: enzyme is unstable to low pH [Euglena gracilis]
Purification: 678fold [Euglena gracilis]